# carrageenan degradation locus of Cellulophaga algicola DSM 14237 (PUL0730)

Experimentally studied polysaccharide utilization locus (dbCAN-PUL).
Substrate: carrageenan
Direction: degradation
Organism: Cellulophaga algicola DSM 14237
Genome: NC_014934.1, 476402-500825
Loci: CELAL_RS02055-CELAL_RS02135 (Celal_0416-Celal_0432)
Evidence: enzyme activity assay, recombinant protein expression, NMR, HPLC, clone and expression
PMID: 38442258
CAZyme families: GH127,GH16_13

Genes in order:

CELAL_RS02055, 1-1008 (+): L-rhamnose/proton symporter RhaT
CELAL_RS02060, 1083-2252 (+): mandelate racemase/muconate lactonizing enzyme family protein
CELAL_RS02065, 2224-3672 (+): aldehyde dehydrogenase family protein
CELAL_RS02070, 3673-4620 (+): 2-dehydro-3-deoxygalactonokinase
CELAL_RS02075, 4610-5257 (+): bifunctional 4-hydroxy-2-oxoglutarate aldolase/2-dehydro-3-deoxy-phosphogluconate aldolase
CELAL_RS02080, 5336-5659 (+): hypothetical protein
CELAL_RS02085, 5682-6971 (+): transporter, TC 2.A.1.14.7
CELAL_RS02090, 6973-8130 (+): mandelate racemase/muconate lactonizing enzyme family protein
CELAL_RS02095, 8162-9931 (+): arylsulfatase
CELAL_RS02100, 10108-11523 (+): sulfatase-like hydrolase/transferase
CELAL_RS02105, 11552-13651 (+): CAZyme, GH127
CELAL_RS02110, 13695-15260 (+): transporter, TC 2.A.1.1.55
CELAL_RS02115, 15280-16764 (+): CAZyme, GH16_13
CELAL_RS02120, 16794-18782 (+): CAZyme, GH127
CELAL_RS02125, 19651-21306 (+): sulfatase
CELAL_RS02130, 21313-22905 (+): sulfatase
CELAL_RS02135, 22970-24424 (+): sulfatase